ECSIT: innate immunity interactions
Curated in InnateDB. Organism: Homo sapiens.

Complex of 3 interactors (physical association). anti bait coimmunoprecipitation, monocyte, peripheral blood, PMID 25371197
NDUFAF1 physically interacts with ECSIT (physical interaction). tandem affinity purification, kidney cell line, PMID 17344420